# Garadacimab (INN)
KEGG drug D12613
Also called: Garadacimab (genetical recombination) (JAN); Andembry (TN)

Properties
* Formula: C6470H10004N1724O2022S42
* Exact mass: 145548.1256
* Mol weight: 145637.80
* Type: Peptide Monoclonal antibody
* Sequence: (Heavy chain) XVQLLESGGG LVQPGGSLRL SCAASGFTFS KYIMQWVRQA PGKGLEWVSG IDIPTKGTVY ADSVKGRFTI SRDNSKNTLY LQMNSLRAED TAVYYCARAL PRSGYLISPH YYYYALDVWG QGTTVTVSSA STKGPSVFPL APCSRSTSES TAALGCLVKD YFPEPVTVSW NSGALTSGVH TFPAVLQSSG LYSLSSVVTV PSSSLGTKTY TCNVDHKPSN TKVDKRVESK YGPPCPPCPA PEFLGGPSVF LFPPKPKDTL MISRTPEVTC VVVDVSQEDP EVQFNWYVDG VEVHNAKTKP REEQFNSTYR VVSVLTVLHQ DWLNGKEYKC KVSNKGLPSS IEKTISKAKG QPREPQVYTL PPSQEEMTKN QVSLTCLVKG FYPSDIAVEW ESNGQPENNY KTTPPVLDSD GSFFLYSRLT VDKSRWQEGN VFSCSVMHEA LHNHYTQKSL SLSLG (Light chain) QSVLTQPPSA SGTPGQRVTI SCSGSSSNIG RNYVYWYQQL PGTAPKLLIY SNNQRPSGVP DRFSGSKSGT SASLAISGLR SEDEADYYCA AWDASLRGVF GGGTKLTVLG QPKAAPSVTL FPPSSEELQA NKATLVCLIS DFYPGAVTVA WKADSSPVKA GVETTTPSKQ SNNKYAASSY LSLTPEQWKS HRSYSCQVTH EGSTVEKTVA PTECS (Disulfide bridge: H22-H96, H143-L214, H156-H212, H235-H'235, H238-H'238, H270-H330, H376-H434, H'22-H'96, H'143-L'214, H'156-H'212, H'270-H'330, H'376-H'434, L22-L89, L137-L196, L'22-L'89, L'137-L'196)

Efficacy
* Bleeding suppressant, Anti-F12a antibody

Diseases
* Hereditary angioedema

Targets
* F12a

Pathways of the targets
* Complement and coagulation cascades (hsa04610)

Networks
* Coagulation cascade (nt06514)

Classification
* Anatomical Therapeutic Chemical (ATC) classification > B BLOOD AND BLOOD FORMING ORGANS > B06 OTHER HEMATOLOGICAL AGENTS > B06A OTHER HEMATOLOGICAL AGENTS > B06AC Drugs used in hereditary angioedema > B06AC07 Garadacimab
* Therapeutic category of drugs in Japan > 4  Agents affecting cellular function > 44  Allergic agents > 449  Miscellaneous > 4490  Miscellaneous
* Target-based classification of drugs > Peptidases and inhibitors > Serine peptidases > Chymotrypsin family > F12a
* New drug approvals in the USA [br08319.html] > New molecular entities and new therapeutic biological products
* New drug approvals in Europe [br08329.html] > European public assessment reports (EPAR) authorised medicine
* New drug approvals in Japan [br08318.html] > Drugs with new active ingredients
* New drug approvals in the USA, Europe and Japan [br08328.html] > Approval dates by FDA, EMA and PMDA

Comment
* Therapeutic category: 4490
* ATC code: B06AC07
* Product: D12613<JP/US>

Cross-references
* CAS: 2162134-62-3
* PubChem: 497621026
